Pathway figure: Inflammation-related pyroptosis, a novel programmed cell death pathway, and its crosstalk with immune therapy in cancer treatment
Paper: Inflammation-related pyroptosis, a novel programmed cell death pathway, and its crosstalk with immune therapy in cancer treatment. Sheng-Kai Hsu, et al. Theranostics. 2021;11(18):8813-8835. PMC8419056, F1
Text mining of the figure suggests these Mus musculus genes: Hmgb1, Il16, H20

Caption: Morphological changes during pyroptotic cell death. The inflammasome is activated by PAMPs and DAMPs or chemotherapy, and this activation leads to the activation of caspase-1 or caspase-3, which eventually results in the cleavage of gasdermin D and gasdermin E to form N-terminal fragments, respectively. First, gasdermin-mediated pore formation (nonselective channel) promotes the release of inflammatory substances, including IL-1β and IL-18, due to the large inner diameters of gasdermin pores. Subsequently, the formation of these nonselective channels and the influx of water contribute to cell swelling, membrane blebbing with bubble-like protrusions (known as pyroptotic bodies), continuous cell swelling, and loss of plasma membrane integrity to culminate in rupture of the cell membrane. Finally, HMGB1 and ATP are secreted after cell membrane rupture, followed by pyroptotic cell death.
